HDX (highly divergent homeobox)
Signalling relations curated in SPIKE. Organism: Homo sapiens.

Interacts with: POLR1E (Y2H) [PMID 17145710, 17353931]